Flufenamic Acid
Homo sapiens, Comparative Toxicogenomics Database, MeSH D005439

Flufenamic Acid results in decreased activity of protein:
- AKR1C1, AKR1C2, AKR1C3, AKR1C4 (PMID 12604236)
- CFTR (PMID 15277574)
- DHRS11 (PMID 30926317)

Flufenamic Acid results in decreased expression of protein:
- AR (PMID 10537180)
- SELL (PMID 12147693)

Flufenamic Acid results in increased expression of mRNA:
- LDLR (PMID 10395027)
- PTGS2 (PMID 10866999)

Flufenamic Acid results in increased expression of protein:
- LDLR (PMID 10395027)
- PTGS2 (PMID 10866999)

Flufenamic Acid results in increased activity of protein:
- PPARG (PMID 10866999)
- TRPC6 (PMID 14551041)

Flufenamic Acid binds to protein:
- AKR1C3 (PMID 14996743)

Flufenamic Acid results in decreased expression of mRNA:
- AR (PMID 10537180)

Interactions in context:
- Flufenamic Acid inhibits the reaction [AKR1C1 protein affects the susceptibility to Oxaliplatin] (PMID 23933386)
- Flufenamic Acid inhibits the reaction [AKR1C1 protein results in increased metabolism of Dihydrotestosterone] (PMID 14672942)
- Flufenamic Acid inhibits the reaction [AKR1C2 protein results in increased metabolism of Dihydrotestosterone] (PMID 14672942)
- Flufenamic Acid inhibits the reaction [AKR1C3 protein affects the susceptibility to Oxaliplatin] (PMID 23933386)
- Flufenamic Acid inhibits the reaction [AKR1C3 protein results in increased metabolism of Dihydrotestosterone] (PMID 14672942)
- Flufenamic Acid inhibits the reaction [AKR1C4 protein results in increased metabolism of Dihydrotestosterone] (PMID 14672942)
- Flufenamic Acid analog binds to and results in decreased activity of AR protein (PMID 19645433)
- Flufenamic Acid binds to and results in decreased activity of AR protein (PMID 19645433)
- Flufenamic Acid inhibits the reaction [1-Methyl-4-phenylpyridinium results in increased expression of BAD protein] (PMID 27957685)
- Flufenamic Acid inhibits the reaction [1-Methyl-4-phenylpyridinium results in increased expression of BAK1 protein] (PMID 27957685)
- Flufenamic Acid inhibits the reaction [1-Methyl-4-phenylpyridinium results in increased expression of BID protein] (PMID 27957685)
- Flufenamic Acid inhibits the reaction [1-Methyl-4-phenylpyridinium results in increased expression of CASP3 protein modified form] (PMID 27957685)
- Flufenamic Acid promotes the reaction [CASR protein results in increased uptake of Calcium] (PMID 21562303)
- Flufenamic Acid inhibits the reaction [GSTA3 protein results in increased metabolism of 1-chloro-2,4-dinitrobenzene-glutathione conjugate] (PMID 23769903)
- Flufenamic Acid inhibits the reaction [GSTP1 protein results in increased metabolism of 1-chloro-2,4-dinitrobenzene-glutathione conjugate] (PMID 23769903)
- Flufenamic Acid inhibits the reaction [Lipopolysaccharides results in increased expression of IL1A protein] (PMID 10866999)
- E 4031 inhibits the reaction [Flufenamic Acid promotes the reaction [KCNH2 protein results in increased transport of Potassium]] (PMID 12359267)
- Flufenamic Acid promotes the reaction [KCNH2 protein results in increased transport of Potassium] (PMID 12359267)
- Flufenamic Acid promotes the reaction [KCNK10 protein results in increased transport of Potassium] (PMID 16075240)
- Flufenamic Acid promotes the reaction [KCNK2 protein results in increased transport of Potassium] (PMID 16075240)
- Flufenamic Acid promotes the reaction [KCNK4 protein results in increased transport of Potassium] (PMID 16075240)
- Flufenamic Acid inhibits the reaction [Cyclosporine inhibits the reaction [[Cholesterol, LDL binds to LDLR protein] which results in increased degradation of Cholesterol, LDL]] (PMID 10395027)
- Flufenamic Acid promotes the reaction [Cholesterol, LDL binds to LDLR protein] (PMID 10395027)
- Flufenamic Acid promotes the reaction [[Cholesterol, LDL binds to LDLR protein] which results in increased degradation of Cholesterol, LDL] (PMID 10395027)
- Flufenamic Acid inhibits the reaction [mibolerone results in increased expression of NKX3-1 mRNA] (PMID 10537180)
- Flufenamic Acid inhibits the reaction [Lipopolysaccharides results in increased expression of NOS2 protein] (PMID 10866999)
- Flufenamic Acid binds to and results in increased activity of PPARA protein (PMID 9013583)
- Flufenamic Acid binds to and results in increased activity of PPARG protein (PMID 9013583)
- [Flufenamic Acid results in increased activity of PPARG protein] which results in increased expression of PTGS2 protein (PMID 10866999)
- Flufenamic Acid inhibits the reaction [mibolerone results in increased expression of and results in increased secretion of PSA protein] (PMID 10537180)
- Flufenamic Acid inhibits the reaction [mibolerone results in increased expression of PSA mRNA] (PMID 10537180)
- Flufenamic Acid inhibits the reaction [Lipopolysaccharides results in increased expression of PTGS2 protein] (PMID 10866999)
- Flufenamic Acid inhibits the reaction [TNF protein results in increased expression of PTGS2 protein] (PMID 10866999)
- [Flufenamic Acid results in increased activity of TRPC6 protein] which results in increased uptake of Calcium (PMID 21562303)

Effects on cell and tissue processes:
- Flufenamic Acid inhibits the reaction [1-Methyl-4-phenylpyridinium promotes the reaction [Calcium results in increased activation of cysteine-type endopeptidase activity]], in Neural Stem Cells, Cell Line, Tumor (PMID 27957685)
- Flufenamic Acid inhibits the reaction [TTR protein results in increased amyloid fibril formation] (PMID 25595224)
- Flufenamic Acid promotes the reaction [Cisplatin results in decreased cell aggregation], in Bronchi, Neuroendocrine Cells, Cell Line, Tumor, Spheroids, Cellular (PMID 33785417)
- Flufenamic Acid promotes the reaction [Cisplatin results in decreased cell aggregation], in A549 Cells, Spheroids, Cellular (PMID 33785417)
- Flufenamic Acid results in decreased cell aggregation, in A549 Cells, Spheroids, Cellular (PMID 33785417)
- Flufenamic Acid results in decreased cell aggregation, in Bronchi, Neuroendocrine Cells, Cell Line, Tumor, Spheroids, Cellular (PMID 33785417)
- Flufenamic Acid inhibits the reaction [5-nitro-2-(N-3-(4-azido-2,3,5,6-tetrafluorophenyl)propylamino)benzoic acid results in decreased chloride transmembrane transport], in Erythrocytes, Cell Membrane (PMID 7726565)
- Flufenamic Acid inhibits the reaction [1-Methyl-4-phenylpyridinium promotes the reaction [Hydrogen Peroxide results in increased inorganic cation import across plasma membrane]], in Neural Stem Cells, Cell Line, Tumor (PMID 27957685)
- Flufenamic Acid inhibits the reaction [Hydrogen Peroxide results in increased inorganic cation import across plasma membrane], in Neural Stem Cells, Cell Line, Tumor (PMID 27957685)
- Flufenamic Acid results in decreased monoatomic cation channel activity, in HEK293 Cells (PMID 23428507)
- Flufenamic Acid inhibits the reaction [1-Methyl-4-phenylpyridinium results in increased negative regulation of cell population proliferation], in Neural Stem Cells, Cell Line, Tumor (PMID 27957685)
- Flufenamic Acid inhibits the reaction [Hydrogen Peroxide results in increased negative regulation of cell population proliferation], in Neural Stem Cells, Cell Line, Tumor (PMID 27957685)
- Flufenamic Acid results in increased negative regulation of cell population proliferation, in Bronchi, Neuroendocrine Cells, Cell Line, Tumor (PMID 33785417)
- Flufenamic Acid results in increased negative regulation of cell population proliferation, in A549 Cells (PMID 33785417)
- Flufenamic Acid inhibits the reaction [1-Methyl-4-phenylpyridinium results in increased positive regulation of apoptotic process], in Neural Stem Cells, Cell Line, Tumor (PMID 27957685)
- Flufenamic Acid inhibits the reaction [[1-Methyl-4-phenylpyridinium results in increased positive regulation of apoptotic process] which affects the localization of CYCS protein], in Neural Stem Cells, Cell Line, Tumor (PMID 27957685)
- Flufenamic Acid inhibits the reaction [Hydrogen Peroxide results in increased positive regulation of cation channel activity], in Lens, Crystalline, Epithelial Cells, Cells, Cultured (PMID 28603015)
- Flufenamic Acid inhibits the reaction [Ionomycin results in increased positive regulation of cation channel activity], in Lens, Crystalline, Epithelial Cells, Cells, Cultured (PMID 28603015)
- Flufenamic Acid inhibits the reaction [1-Methyl-4-phenylpyridinium promotes the reaction [Hydrogen Peroxide results in increased positive regulation of cytosolic calcium ion concentration]], in Neural Stem Cells, Cell Line, Tumor (PMID 27957685)
- Flufenamic Acid inhibits the reaction [Hydrogen Peroxide results in increased positive regulation of cytosolic calcium ion concentration], in Neural Stem Cells, Cell Line, Tumor (PMID 27957685)
- Flufenamic Acid metabolite results in increased protein modification process, in Microsomes, Liver (PMID 26528891)
